Reaction: H+ + NADPH + O2 + 2-Chlorobenzoate <-> H2O + NADP+ + 2-Chloro-4-hydroxybenzoic acid (SABIO-RK)

Aspergillus niger: benzoate 4-monooxygenase (EC 1.14.14.92), bphA (A2QTW5). Source: Purification and characterization of benzoate-para-hydroxylase, a cytochrome P450 (CYP53A1), from Aspergillus niger (PMID 11594739).
  O2 + NADPH + 2-Chlorobenzoate + H+ => NADP+ + 2-Chloro-4-hydroxybenzoic acid + H2O